Disulfide bond (part 1 of 2)
Organism: Homo sapiens
Source: UniProt keyword, keyword

Members (3854):
113, 2, A1BG, A2M, A2ML1, AADAC, AADACL2, ABAT, ABCA1, ABCA3, ABCA4, ABCA7, ABCB6, ABCC8, ABCG2, ACAN, ACE, ACE2, ACHE, ACKR1, ACKR2, ACKR3, ACKR4, ACP2, ACP3, ACP4, ACP5, ACR, ACVR2A, ACVR2B, ACVRL1, ADA2, ADAM10, ADAM11, ADAM12, ADAM15, ADAM17, ADAM18, ADAM19, ADAM2, ADAM20, ADAM21, ADAM22, ADAM23, ADAM28, ADAM29, ADAM30, ADAM32, ADAM33, ADAM7
ADAM8, ADAM9, ADAMDEC1, ADAMTS1, ADAMTS10, ADAMTS12, ADAMTS13, ADAMTS14, ADAMTS15, ADAMTS16, ADAMTS17, ADAMTS18, ADAMTS19, ADAMTS2, ADAMTS20, ADAMTS3, ADAMTS4, ADAMTS5, ADAMTS6, ADAMTS7, ADAMTS8, ADAMTS9, ADAMTSL1, ADAMTSL2, ADAMTSL3, ADAMTSL5, ADCYAP1R1, ADGRA2, ADGRA3, ADGRB1, ADGRB2, ADGRB3, ADGRD1, ADGRD2, ADGRE1, ADGRE2, ADGRE3, ADGRE4P, ADGRE5, ADGRF1, ADGRF2P, ADGRF3, ADGRF4, ADGRF5, ADGRG1, ADGRG2, ADGRG3, ADGRG4, ADGRG5, ADGRG6
ADGRG7, ADGRL1, ADGRL2, ADGRL3, ADGRL4, ADGRV1, ADIPOQ, ADM, ADM2, ADM5, ADORA1, ADORA2A, ADORA2B, ADORA3, ADRA1A, ADRA1B, ADRA2A, ADRA2B, ADRA2C, ADRB1, ADRB2, ADRB3, AFM, AFP, AGA, AGER, AGR2, AGRN, AGRP, AGT, AGTR1, AGTR2, AHSG, AK2, AKT1, AKT2, AKT3, ALB, ALCAM, ALDH5A1, ALK, ALKAL1, ALKAL2, ALKBH5, ALPG, ALPI, ALPK2, ALPK3, ALPL, ALPP
AMBP, AMH, AMHR2, AMIGO1, AMIGO2, AMIGO3, AMN, AMY1A, AMY1B, AMY1C, AMY2A, AMY2B, ANG, ANGPT1, ANGPT2, ANGPT4, ANGPTL1, ANGPTL2, ANGPTL3, ANGPTL4, ANGPTL5, ANGPTL6, ANGPTL7, ANO1, ANO6, ANOS1, ANPEP, ANTXR1, ANTXR2, ANXA1, AOAH, AOC1, AOC2, AOC3, APCS, APEX1, APLNR, APLP1, APLP2, APOA2, APOB, APOBEC3F, APOD, APOH, APOM, APP, AQP11, AREG, ARR3, ARSA
ARSB, ARSG, ART1, ART3, ART4, ART5, ARTN, ASAH1, ASAH2, ASGR1, ASGR2, ASIC1, ASIC2, ASIC3, ASIC4, ASIC5, ASIP, ASPH, ASPN, ASTL, ASTN1, ASTN2, ATG4B, ATP1B1, ATP1B2, ATP1B3, ATP2A1, ATP2A2, ATP4B, ATP6AP1, ATRAID, ATRN, ATRNL1, AVP, AVPR1A, AVPR1B, AXL, AZGP1, AZU1, B2M, B3GAT3, B4GALNT1, B4GALNT2, B4GALT1, B4GALT2, B4GALT3, B4GALT4, B4GALT5, B4GALT6, B4GALT7
BACE1, BACE2, BACH2, BCAM, BCAN, BCHE, BDKRB1, BDKRB2, BDNF, BGLAP, BGN, BMP1, BMP10, BMP15, BMP2, BMP3, BMP4, BMP5, BMP6, BMP7, BMP8A, BMP8B, BMPER, BMPR1A, BMPR1B, BMPR2, BOC, BPI, BPIFA1, BPIFA2, BPIFA3, BPIFB1, BPIFB2, BPIFB3, BPIFB4, BPIFB6, BPIFC, BRICD5, BRS3, BSG, BSPH1, BST1, BST2, BTC, BTLA, BTN1A1, BTN2A1, BTN2A2, BTN2A3P, BTN3A1
BTN3A2, BTN3A3, BTNL10P, BTNL2, BTNL8, BTNL9, C17orf58, C1GALT1, C1QA, C1QB, C1QC, C1QTNF12, C1R, C1RL, C1S, C2, C3, C3AR1, C4A, C4B, C4BPA, C4BPB, C5, C5AR1, C5AR2, C5orf63, C6, C7, C8A, C8B, C8G, C9, CA12, CA14, CA4, CA6, CA9, CACNA1A, CACNA1B, CACNA1C, CACNA1D, CACNA1E, CACNA1F, CACNA1S, CACNA2D1, CACNA2D2, CACNA2D3, CACNA2D4, CACNG1, CADM1
CADM2, CADM3, CADM4, CALCA, CALCB, CALCR, CALCRL, CALHM1, CALHM2, CALHM3, CALHM4, CALHM5, CALHM6, CALR, CALR3, CAMLG, CAMP, CANT1, CANX, CARD11, CARD19, CARTPT, CASR, CATSPERB, CATSPERD, CATSPERE, CATSPERG, CBLIF, CBLN1, CBLN2, CBLN3, CBLN4, CCBE1, CCDC66, CCKAR, CCKBR, CCL1, CCL11, CCL13, CCL14, CCL15, CCL16, CCL17, CCL18, CCL19, CCL2, CCL20, CCL21, CCL22, CCL23
CCL24, CCL25, CCL26, CCL27, CCL28, CCL3, CCL3L1, CCL4, CCL4L1, CCL5, CCL7, CCL8, CCN1, CCN2, CCN3, CCN4, CCN5, CCN6, CCR1, CCR10, CCR2, CCR3, CCR4, CCR5, CCR6, CCR7, CCR8, CCR9, CCRL2, CCS, CCT3, CD101, CD109, CD14, CD160, CD163, CD163L1, CD19, CD1A, CD1B, CD1C, CD1D, CD1E, CD2, CD200, CD200R1, CD200R1L, CD207, CD209, CD22
CD226, CD244, CD248, CD27, CD274, CD276, CD28, CD300A, CD300C, CD300E, CD300H, CD300LB, CD300LD, CD300LF, CD300LG, CD302, CD320, CD33, CD36, CD38, CD3D, CD3E, CD3G, CD4, CD40, CD40LG, CD44, CD46, CD47, CD48, CD5, CD55, CD58, CD59, CD5L, CD6, CD68, CD69, CD7, CD70, CD72, CD74, CD79A, CD79B, CD80, CD81, CD83, CD84, CD86, CD8A
CD8B, CD8B2, CD9, CD93, CD96, CDCP1, CDCP2, CDH1, CDK2AP1, CDNF, CDON, CEACAM1, CEACAM16, CEACAM18, CEACAM20, CEACAM21, CEACAM5, CEACAM6, CEACAM7, CEACAM8, CEL, CELA1, CELA2A, CELA2B, CELA3A, CELA3B, CELSR1, CELSR2, CELSR3, CEP135, CER1, CES1, CES2, CES3, CES4A, CES5A, CETP, CFB, CFC1, CFC1B, CFD, CFH, CFHR1, CFHR2, CFHR3, CFHR4, CFHR5, CFI, CFP, CGA
CGB1, CGB2, CGB7, CGB8, CHAD, CHADL, CHCHD1, CHCHD10, CHCHD2, CHCHD2P9, CHCHD3, CHCHD4, CHCHD5, CHCHD6, CHCHD7, CHGA, CHGB, CHI3L1, CHI3L2, CHIA, CHIT1, CHL1, CHODL, CHRM1, CHRM2, CHRM3, CHRM4, CHRM5, CHRNA1, CHRNA10, CHRNA2, CHRNA3, CHRNA4, CHRNA5, CHRNA6, CHRNA7, CHRNA9, CHRNB1, CHRNB2, CHRNB3, CHRNB4, CHRND, CHRNE, CHRNG, CHST15, CHST2, CILP, CILP2, CLDN1, CLDN15
CLDN19, CLDN2, CLDN4, CLEC10A, CLEC11A, CLEC12A, CLEC12B, CLEC14A, CLEC17A, CLEC18A, CLEC18B, CLEC18C, CLEC19A, CLEC1A, CLEC1B, CLEC20A, CLEC2A, CLEC2B, CLEC2D, CLEC2L, CLEC3A, CLEC3B, CLEC4A, CLEC4C, CLEC4D, CLEC4E, CLEC4G, CLEC4M, CLEC5A, CLEC6A, CLEC7A, CLEC9A, CLGN, CLIC1, CLIC2, CLIC3, CLMP, CLN5, CLPS, CLPSL1, CLPSL2, CLTB, CLU, CLUL1, CMA1, CMC1, CMC2, CMC4, CMKLR1, CMKLR2
CNMD, CNPY2, CNPY3, CNPY4, CNTFR, CNTN1, CNTN2, CNTN3, CNTN4, CNTN5, CNTN6, CNTNAP1, CNTNAP2, CNTNAP3, CNTNAP3B, CNTNAP4, CNTNAP5, COA4, COA5, COA6, COCH, COL11A1, COL11A2, COL12A1, COL13A1, COL14A1, COL15A1, COL17A1, COL18A1, COL19A1, COL1A1, COL1A2, COL26A1, COL27A1, COL28A1, COL2A1, COL3A1, COL4A1, COL4A2, COL4A3, COL4A4, COL4A5, COL4A6, COL5A1, COL5A2, COL5A3, COL6A3, COL7A1, COL9A1, COL9A2
COLEC10, COLEC11, COLEC12, COLQ, COMP, CORIN, CORT, COX17, COX19, COX6B1, COX6B2, CP, CPA1, CPA2, CPA3, CPA4, CPA5, CPA6, CPAMD8, CPB1, CPB2, CPM, CPN1, CPN2, CPXM1, CPXM2, CPZ, CR1, CR1L, CR2, CRB1, CRB2, CRELD1, CRELD2, CRHBP, CRHR1, CRHR2, CRIM1, CRIPTO, CRIPTO3, CRISP1, CRISP2, CRISP3, CRISPLD1, CRISPLD2, CRLF1, CRLF2, CRP, CRTAC1, CRTAM
CRYAA, CSF1, CSF1R, CSF2, CSF2RA, CSF2RB, CSF3, CSF3R, CSH1, CSH2, CSHL1, CSMD1, CSMD2, CSMD3, CSN1S1, CSN3, CSPG4, CSPG5, CST1, CST11, CST2, CST3, CST4, CST5, CST6, CST7, CST8, CST9L, CST9LP1, CSTL1, CTLA4, CTRB1, CTRB2, CTRC, CTRL, CTSA, CTSB, CTSC, CTSD, CTSE, CTSF, CTSG, CTSH, CTSK, CTSL, CTSO, CTSS, CTSV, CTSW, CTSZ
CUBN, CUX1, CUZD1, CX3CL1, CX3CR1, CXADR, CXCL1, CXCL10, CXCL11, CXCL12, CXCL13, CXCL14, CXCL16, CXCL17, CXCL2, CXCL3, CXCL5, CXCL6, CXCL8, CXCL9, CXCR1, CXCR2, CXCR3, CXCR4, CXCR5, CXCR6, CYGB, CYSLTR1, CYSLTR2, DAG1, DAND5, DBH, DCBLD1, DCBLD2, DCC, DCN, DDR1, DDR2, DEFA1B, DEFA3, DEFA4, DEFA5, DEFA6, DEFB1, DEFB103B, DEFB104A, DEFB105A, DEFB106B, DEFB107B, DEFB108A
DEFB108B, DEFB109B, DEFB109C, DEFB109D, DEFB110, DEFB112, DEFB113, DEFB114, DEFB115, DEFB116, DEFB118, DEFB119, DEFB121, DEFB123, DEFB124, DEFB125, DEFB126, DEFB127, DEFB128, DEFB129, DEFB130A, DEFB130B, DEFB131A, DEFB131B, DEFB132, DEFB133, DEFB134, DEFB135, DEFB136, DEFB4A, DGCR2, DIPK1A, DIPK1B, DIPK1C, DKK1, DKK2, DKK3, DKK4, DLD, DLK1, DLK2, DLL1, DLL3, DLL4, DMBT1, DMTN, DNAJB11, DNAJC10, DNAJC3, DNASE1
DNASE1L1, DNASE1L2, DNASE1L3, DNASE2, DNER, DPEP1, DPEP2, DPEP3, DPP4, DPP6, DPT, DRD1, DRD2, DRD3, DRD4, DRD5, DSCAM, DSCAML1, DUOX2, DUOXA2, ECE1, ECE2, ECEL1, EDA, EDA2R, EDAR, EDIL3, EDN1, EDN2, EDN3, EDNRA, EDNRB, EEF1AKMT4-ECE2, EFEMP1, EFEMP2, EFNA1, EFNA2, EFNA3, EFNA4, EFNA5, EFNB1, EFNB2, EFNB3, EGF, EGFL6, EGFL7, EGFL8, EGFLAM, EGFR, EIF2AK1
ELANE, ELAPOR1, ELAPOR2, ELN, ELOVL7, ELSPBP1, EMB, EMC1, EMID1, EMILIN1, EMILIN2, EMILIN3, ENDOG, ENDOU, ENG, ENPEP, ENPP1, ENPP2, ENPP3, ENPP4, ENPP6, ENTPD1, ENTPD2, ENTPD3, ENTPD4, ENTPD5, ENTPD6, ENTPD7, ENTPD8, EPCAM, EPDR1, EPGN, EPHA2, EPHB2, EPHB3, EPHB4, EPO, EPOR, EPPIN, EPX, EPYC, ERAP1, ERAP2, ERBB2, ERBB3, ERBB4, EREG, ERFE, ERLEC1, ERMAP
ERMP1, ERN1, ERO1A, ERO1B, ERP44, ERV3-1, ERVFC1, ERVFC1-1, ERVFRD-1, ERVK-18, ERVK-19, ERVK-21, ERVK-24, ERVK-25, ERVK-6, ERVK-7, ERVK-8, ERVK-9, ERVK13-1, ERVPABLB-1, ERVS71-1, ERVW-1, ESAM, ESM1, EXT1, EXT2, EXTL1, EXTL2, EXTL3, EYS, F10, F11, F11R, F12, F13B, F2, F2R, F2RL1, F2RL2, F2RL3, F3, F5, F7, F8, F9, FABP5, FAM187A, FAM20A, FAM20B, FAM20C
FAM3A, FAM3B, FAM3C, FAM3D, FAP, FAS, FASLG, FAT1, FAT2, FAT3, FAT4, FBLN1, FBLN2, FBLN5, FBLN7, FBN1, FBN2, FBN3, FCAMR, FCAR, FCER1A, FCER1G, FCER2, FCGBP, FCGR1A, FCGR1BP, FCGR2A, FCGR2B, FCGR2C, FCGR3A, FCGR3B, FCGRT, FCHO2, FCMR, FCN1, FCN2, FCN3, FCRL1, FCRL2, FCRL3, FCRL4, FCRL5, FCRL6, FCRLA, FCRLB, FETUB, FEZ1, FEZ2, FFAR1, FFAR3
FFAR4, FGA, FGB, FGF18, FGF19, FGF23, FGF6, FGFBP1, FGFBP2, FGFBP3, FGFR1, FGFR2, FGFR3, FGFR4, FGFRL1, FGG, FGL1, FGL2, FIBCD1, FIBIN, FKBP14, FKRP, FLRT1, FLRT2, FLRT3, FLT1, FLT3, FLT3LG, FLT4, FMOD, FN1, FOLR1, FOLR2, FOLR3, FOSB, FPR1, FPR2, FPR3, FREM1, FRZB, FSHB, FSHR, FST, FSTL1, FSTL3, FSTL4, FSTL5, FURIN, FUT10, FUT11
FUT7, FUT8, FUT9, FZD1, FZD10, FZD2, FZD3, FZD4, FZD5, FZD6, FZD7, FZD8, FZD9, GAA, GABBR1, GABBR2, GABRA1, GABRA2, GABRA3, GABRA4, GABRA5, GABRA6, GABRB1, GABRB2, GABRB3, GABRD, GABRE, GABRG1, GABRG2, GABRG3, GABRP, GABRQ, GABRR1, GABRR2, GABRR3, GALC, GALNS, GALNT1, GALNT10, GALNT11, GALNT12, GALNT13, GALNT14, GALNT15, GALNT16, GALNT17, GALNT18, GALNT2, GALNT3, GALNT4
GALNT5, GALNT6, GALNT7, GALNT8, GALNT9, GALNTL5, GALNTL6, GALR1, GALR2, GALR3, GANAB, GAS6, GBA1, GC, GCGR, GCNT1, GCNT3, GCNT4, GCNT7, GDF1, GDF10, GDF11, GDF15, GDF2, GDF3, GDF5, GDF6, GDF7, GDF9, GDNF, GDPD5, GFER, GFRA1, GFRA2, GFRA3, GFRAL, GGCX, GGT1, GH1, GH2, GHR, GHRHR, GHSR, GIPR, GJA1, GJA3, GJA8, GJB2, GJB4, GJE1
GKN1, GKN2, GKN3P, GLA, GLB1, GLO1, GLP1R, GLP2R, GLRA1, GLRA2, GLRA3, GLRB, GLRX, GLRX2, GM2A, GML, GNLY, GNPTAB, GNPTG, GNRHR, GNRHR2, GOLGB1, GOLPH3, GP1BA, GP1BB, GP2, GP6, GP9, GPA33, GPAA1, GPBAR1, GPC1, GPC3, GPER1, GPHA2, GPHB5, GPIHBP1, GPM6A, GPR101, GPR107, GPR132, GPR149, GPR151, GPR152, GPR158, GPR15LG, GPR161, GPR17, GPR173, GPR174
GPR179, GPR18, GPR182, GPR183, GPR19, GPR26, GPR27, GPR32, GPR32P1, GPR33, GPR34, GPR35, GPR37, GPR37L1, GPR39, GPR4, GPR50, GPR52, GPR65, GPR68, GPR78, GPR83, GPR85, GPR87, GPRC6A, GREM1, GREM2, GRIA1, GRIA2, GRIA3, GRIA4, GRID1, GRID2, GRIK1, GRIK2, GRIK3, GRIK5, GRIN1, GRIN2A, GRIN2B, GRIN2C, GRIN2D, GRIN3A, GRIN3B, GRM1, GRM2, GRM3, GRM4, GRM5, GRM6
GRM7, GRM8, GRN, GRPR, GSN, GSR, GUCA2A, GUCA2B, GUCY2D, GUCY2F, GZMA, GZMB, GZMH, GZMK, GZMM, HABP2, HAMP, HAPLN1, HAPLN2, HAPLN3, HAPLN4, HAVCR1, HAVCR2, HBEGF, HCAR1, HCAR2, HCAR3, HCRT, HCRTR1, HCRTR2, HCST, HDGF, HEG1, HEPACAM, HEPACAM2, HEPH, HEPHL1, HERVK, HEXA, HEXB, HEXD, HFE, HGF, HGFAC, HGSNAT, HHIP, HHIPL1, HHIPL2, HHLA2, HJV
HLA-A, HLA-B, HLA-C, HLA-DMA, HLA-DMB, HLA-DOA, HLA-DOB, HLA-DPA1, HLA-DPB1, HLA-DQA1, HLA-DQA2, HLA-DQB1, HLA-DQB2, HLA-DRA, HLA-DRB1, HLA-DRB3, HLA-DRB4, HLA-DRB5, HLA-E, HLA-F, HLA-G, HLA-H, HMCN1, HMCN2, HMGB1, HMGB2, HMGB3, HMGCL, HP, HPN, HPR, HPSE, HPX, HRG, HRH1, HRH2, HRH3, HRH4, HS2ST1, HS3ST1, HS3ST2, HS3ST3A1, HS3ST3B1, HS3ST4, HS3ST5, HS3ST6, HSP90B1, HSPG2, HTATIP2, HTR1A
HTR1B, HTR1D, HTR1E, HTR1F, HTR2A, HTR2B, HTR2C, HTR3A, HTR3B, HTR3C, HTR3E, HTR4, HTR5A, HTR6, HTR7, HTRA1, HTRA3, HTRA4, HYAL1, HYAL2, HYAL3, HYAL4, IAPP, ICAM1, ICAM2, ICAM3, ICAM4, ICAM5, ICOS, ICOSLG, IDS, IDUA, IFI30, IFNA10, IFNA13, IFNA14, IFNA16, IFNA17, IFNA2, IFNA21, IFNA4, IFNA5, IFNA6, IFNA7, IFNA8, IFNAR1, IFNAR2, IFNB1, IFNE, IFNGR1
IFNGR2, IFNK, IFNL1, IFNL3, IFNLR1, IFNW1, IGDCC3, IGDCC4, IGF1, IGF1R, IGF2, IGF2R, IGFALS, IGFBP1, IGFBP2, IGFBP3, IGFBP4, IGFBP5, IGFBP6, IGFBP7, IGFBPL1, IGFL1, IGHA1, IGHA2, IGHD, IGHE, IGHG1, IGHG2, IGHG3, IGHG4, IGHM, IGHV1-18, IGHV1-2, IGHV1-24, IGHV1-3, IGHV1-38-4, IGHV1-45, IGHV1-46, IGHV1-58, IGHV1-69, IGHV1-69-2, IGHV1-69D, IGHV1-8, IGHV2-26, IGHV2-5, IGHV2-70, IGHV2-70D, IGHV3-11, IGHV3-13, IGHV3-15
IGHV3-16, IGHV3-20, IGHV3-21, IGHV3-23, IGHV3-30, IGHV3-30-3, IGHV3-30-5, IGHV3-33, IGHV3-35, IGHV3-38, IGHV3-38-3, IGHV3-43, IGHV3-43D, IGHV3-48, IGHV3-49, IGHV3-53, IGHV3-64, IGHV3-64D, IGHV3-66, IGHV3-7, IGHV3-72, IGHV3-73, IGHV3-74, IGHV3-9, IGHV4-28, IGHV4-30-2, IGHV4-30-4, IGHV4-31, IGHV4-34, IGHV4-38-2, IGHV4-39, IGHV4-4, IGHV4-59, IGHV4-61, IGHV5-10-1, IGHV5-51, IGHV6-1, IGHV7-4-1, IGHV7-81, IGHV8-51-1, IGKC, IGKV1-12, IGKV1-13, IGKV1-16, IGKV1-17, IGKV1-27, IGKV1-33, IGKV1-39, IGKV1-5, IGKV1-6
IGKV1-8, IGKV1-9, IGKV1D-12, IGKV1D-13, IGKV1D-16, IGKV1D-17, IGKV1D-33, IGKV1D-39, IGKV1D-42, IGKV1D-43, IGKV1D-8, IGKV2-24, IGKV2-28, IGKV2-29, IGKV2-30, IGKV2-40, IGKV2D-26, IGKV2D-28, IGKV2D-29, IGKV2D-30, IGKV2D-40, IGKV3-11, IGKV3-15, IGKV3-20, IGKV3-7, IGKV3D-11, IGKV3D-15, IGKV3D-20, IGKV3D-7, IGKV4-1, IGKV5-2, IGKV6-21, IGKV6D-21, IGKV6D-41, IGLC1, IGLC2, IGLC3, IGLC6, IGLC7, IGLL1, IGLL5, IGLON5, IGLV1-36, IGLV1-40, IGLV1-44, IGLV1-47, IGLV1-50, IGLV1-51, IGLV10-54, IGLV11-55
IGLV2-11, IGLV2-14, IGLV2-18, IGLV2-23, IGLV2-33, IGLV2-8, IGLV3-1, IGLV3-10, IGLV3-12, IGLV3-16, IGLV3-19, IGLV3-21, IGLV3-22, IGLV3-25, IGLV3-27, IGLV3-9, IGLV4-3, IGLV4-60, IGLV4-69, IGLV5-37, IGLV5-39, IGLV5-45, IGLV5-52, IGLV6-57, IGLV7-43, IGLV7-46, IGLV8-61, IGLV9-49, IGSF1, IGSF10, IGSF11, IGSF21, IGSF3, IGSF5, IGSF6, IGSF8, IGSF9, IGSF9B, IKBKG, IL10, IL10RA, IL10RB, IL11RA, IL12A, IL12B, IL12RB1, IL12RB2, IL13, IL13RA1, IL13RA2
IL15, IL15RA, IL17A, IL17B, IL17C, IL17F, IL17RA, IL17RC, IL18BP, IL18R1, IL18RAP, IL19, IL1R1, IL1R2, IL1RAP, IL1RAPL1, IL1RAPL2, IL1RL1, IL1RL2, IL1RN, IL2, IL20, IL20RA, IL20RB, IL21, IL21R, IL22, IL22RA1, IL22RA2, IL23A, IL24, IL25, IL2RA, IL2RB, IL2RG, IL3, IL36RN, IL3RA, IL4, IL4I1, IL4R, IL5, IL5RA, IL6, IL6R, IL6ST, IL7, IL7R, ILDR1, ILDR2
IMPG2, INHA, INHBA, INHBB, INHBC, INHBE, INS, INSL3, INSL4, INSL5, INSL6, INSR, INSRR, IRAK3, IRF3, IRGQ, ISG15, ISLR, ISLR2, ISM1, ISM2, ITGA1, ITGA10, ITGA11, ITGA2, ITGA2B, ITGA3, ITGA4, ITGA5, ITGA6, ITGA7, ITGA8, ITGA9, ITGAD, ITGAE, ITGAL, ITGAM, ITGAV, ITGAX, ITGB1, ITGB2, ITGB3, ITGB4, ITGB5, ITGB6, ITGB7, ITGB8, ITGBL1, ITIH1, ITIH2
ITIH4, ITLN1, ITLN2, ITM2A, ITM2B, ITM2C, ITPR1, ITPR3, IZUMO1, IZUMO1R, JAG1, JAG2, JAM2, JAM3, JAML, JCHAIN, JMJD7, JUND, KALRN, KAZALD1, KCNJ10, KCNJ11, KCNJ12, KCNJ2, KCNK1, KCNK10, KCNK16, KCNK17, KCNK18, KCNK2, KCNK4, KCNK5, KCNK6, KCNMB3, KCP, KDR, KEL, KERA, KIR2DL1, KIR2DL2, KIR2DL3, KIR2DL4, KIR2DL5A, KIR2DL5B, KIR2DS1, KIR2DS2, KIR2DS3, KIR2DS4, KIR2DS5, KIR3DL1
KIR3DL2, KIR3DL3, KIR3DS1, KIR3DX1, KIRREL1, KIRREL2, KIRREL3, KISS1R, KIT, KITLG, KLK1, KLK10, KLK11, KLK12, KLK13, KLK14, KLK15, KLK2, KLK3, KLK4, KLK5, KLK6, KLK7, KLK8, KLK9, KLKB1, KLRB1, KLRC1, KLRC2, KLRC3, KLRC4, KLRD1, KLRF1, KLRF2, KLRG1, KLRG2, KLRK1, KNG1, KREMEN1, KREMEN2, KRT10, KRT14, L1CAM, LAG3, LAIR1, LAIR2, LALBA, LAMA1, LAMA2, LAMA3
LAMA4, LAMA5, LAMB1, LAMB2, LAMB3, LAMB4, LAMC1, LAMC2, LAMC3, LAMP1, LAMP2, LAMP3, LAYN, LBP, LCAT, LCN1, LCN10, LCN12, LCN15, LCN2, LCN8, LCN9, LDLR, LDLRAD1, LDLRAD2, LDLRAD3, LDLRAD4, LEAP2, LECT2, LEFTY1, LEFTY2, LEP, LEPR, LFNG, LGALS13, LGALS3, LGALS3BP, LGMN, LGR4, LGR5, LGR6, LHB, LHCGR, LIF, LIFR, LILRA1, LILRA2, LILRA3, LILRA4, LILRA5